Organism: Zea mays (Maize)

Sub-pathway: 2,4-dihydroxy-1,4-benzoxazin-3-one from indoleglycerol phosphate
Step 1 of 5: Indole-3-glycerol phosphate lyase, chloroplastic, gene BX1, UniProt P42390, EC 4.1.2.8, 4.2.1.20
  (1S,2R)-1-C-(indol-3-yl)glycerol 3-phosphate => indole + D-glyceraldehyde 3-phosphate [RHEA:14081] PMID:9235894
  (1S,2R)-1-C-(indol-3-yl)glycerol 3-phosphate + L-serine = D-glyceraldehyde 3-phosphate + L-tryptophan + H2O [RHEA:10532]
  Location: Plastid, chloroplast
  Function: The alpha subunit is responsible for the aldol cleavage of indoleglycerol phosphate to indole and glyceraldehyde 3-phosphate. In bacteria, tryptophan synthase alpha (TSA) activity is almost completely dependent on formation of an active alpha2beta2 complex with tryptophan synthase beta (TSB), and indole is usually not released during tryptophan synthesis. In maize, the TSA homolog BX1 catalyzes the formation of free indole from indole-3-glycerol phosphate, independently of TSB.
Step 2 of 5: indole-2-monooxygenase, gene CYP71C4, UniProt Q43257, EC 1.14.14.153
  indole + reduced [NADPH--hemoprotein reductase] + O2 = indolin-2-one + oxidized [NADPH--hemoprotein reductase] + H2O + H(+) [RHEA:31899] PMID:9235894
  Cofactors: heme
  Location: Membrane; Single-pass membrane protein
  Function: Catalyzes the conversion of indole to indolin-2-one.
Step 3 of 5: Indolin-2-one monooxygenase, gene CYP71C2, UniProt Q43255, EC 1.14.14.157
  indolin-2-one + reduced [NADPH--hemoprotein reductase] + O2 = 3-hydroxyindolin-2-one + oxidized [NADPH--hemoprotein reductase] + H2O + H(+) [RHEA:31919] PMID:9235894
  Cofactors: heme
  Location: Membrane; Single-pass membrane protein
Step 4 of 5: 3-hydroxyindolin-2-one monooxygenase, gene CYP71C1, UniProt Q43250, EC 1.14.14.109
  3-hydroxyindolin-2-one + reduced [NADPH--hemoprotein reductase] + O2 = 2-hydroxy-2H-1,4-benzoxazin-3(4H)-one + oxidized [NADPH--hemoprotein reductase] + H2O + H(+) [RHEA:31927] PMID:11393516, PMID:9235894
  Cofactors: heme
  Location: Membrane; Multi-pass membrane protein
Step 5 of 5: Cytochrome P450 71C3, gene CYP71C3, UniProt P93703, EC 1.14.-.-
  Cofactors: heme
  Location: Membrane; Single-pass membrane protein
  Function: Catalyzes the conversion of 2-hydroxy-1,4-benzoxazin-3-one (HBOA) to 2,4-dihydroxy-1,4-benzoxazin-3-one (DIBOA).

Pathway: 2,4-dihydroxy-1,4-benzoxazin-3-one biosynthesis (secondary metabolite biosynthesis) in Zea mays (Maize).
